# SGPP2
Organism: Homo sapiens
Identifier: Q8IWX5
Protein name: Sphingosine-1-phosphate phosphatase 2

Regulation collected from pathway and interaction resources:
- MYC (Myc proto-oncogene protein) inhibits SGPP2 [SPIKE; PMID 17093053]
- AR (Androgen receptor) regulates transcription of SGPP2 [HTRIdb; PMID 20610535]

Intercellular roles and location: intracellular, receptor, transmembrane